6-deoxy-6-sulfo-D-glucopyranose:NAD+ 1-oxidoreductase
KEGG reaction R13567

Equation:
6-Sulfo-alpha-D-quinovose + NAD+ <=> 6-Deoxy-6-sulfo-D-glucono-1,5-lactone + NADH + H+

Compounds:
* NAD+ (C00003, C21H28N7O14P2)
* NADH (C00004, C21H29N7O14P2)
* H+ (C00080, H)
* 6-Deoxy-6-sulfo-D-glucono-1,5-lactone (C21064, C6H10O8S)
* 6-Sulfo-alpha-D-quinovose (C22077, C6H12O8S)

Substrate-product pairs:
* 6-Deoxy-6-sulfo-D-glucono-1,5-lactone / 6-Sulfo-alpha-D-quinovose (RC00066)

Pathways:
* Sulfoquinovose metabolism (map00566)
* Metabolic pathways (map01100)

Modules:
* Sulfoquinovose degradation, sulfoglycolytic Entner-Doudoroff pathway, sulfoquinovose => (S)-3-sulfolactate (M01050)

Enzymes:
* sulfoquinovose 1-dehydrogenase (EC 1.1.1.390)

Orthologs:
* sulfoquinovose 1-dehydrogenase (K28631)

References:
* Felux AK et al. Entner-Doudoroff pathway for sulfoquinovose degradation in Pseudomonas putida SQ1. Proc Natl Acad Sci U S A 112:E4298-305 (2015) PMID:26195800
